Candidate Homo sapiens genes, from OCR of the figure and alias matching: LRP1, IRS1, PTEN, GSKIP
Candidate Mus musculus genes, from OCR of the figure and alias matching: Lrp1, Pten, Gskip, te, am

Caption: PI3K/Akt pathway in health (A), cancer (B) and AD brain (C) cells. This is a schematic of the PI3K/Akt cellular pathway which regulates cell proliferation, metabolism and death. These figures attempt to highlight possible differences in cancer and AD compared with health. These indicated differences, as described in human and animal tissues and in cell culture, are meant to represent general concepts not specific cases. (A) shows normal regulation (B) indicates a cancer phenotype (C) illustrates AD as an insulin-resistant state i.e., T3DM. Green lines represent activation and purple lines represent feedback from the activation pathway. Activation of the IGF-1/insulin receptors leads to tyrosine phosphorylation of IRS-1 and activation of mTORC2 and Akt, resulting in glucose uptake. Homeostasis is maintained partly by mTORC1 sensing of metabolic conditions, which, as appropriate, leads to phosphorylation of p53 and S6K1 serine phosphorylation of IRS-1. p53 is a negative regulator of IGF/insulin receptors, IGF-II and glucose transporters. [A] Normal cellular homeostasis as described above [B] In cancer, negative feedback pathways are switched off leading to upregulation of proliferation, metabolism and cell survival. A modified genetic landscape (e.g., p53, PTEN) enables tumor cells to benefit from a glucose-rich, IGF/insulin-rich environment (insulin-resistance such as in T2DM).In cancer, Akt can phosphorylate and inactivate GSK-3β, which results in increased protein synthesis that supports cell growth. [C] In AD brain with insulin-resistance, or if, due to decreased blood flow there is no glucose accessible, the PI3K/Akt pathway is effectively switched off or downregulated. This leads to upregulation of GSK-β that culminates in tau phosphorylation and aggregation and increased amyloid beta production. Lack of intraneuronal glucose would trigger AMPK to activate mTORC1, p53, S6K1 serine phosphorylation of IRS-1. This could be a self-perpetuating cycle.
Paper: Mini Review: Opposing Pathologies in Cancer and Alzheimer's Disease: Does the PI3K/Akt Pathway Provide Clues?. Rachel M. Barker, et al. Front Endocrinol (Lausanne). 2020;11:403. PMC7324530, F1
Pathway figure: PI3K/Akt pathway in health (A), cancer (B) and AD brain (C) cells
